One subsystem of iSBO_1134, a genome-scale metabolic model of Shigella boydii Sb227: 10 reactions and 12 genes.

reaction | equation | compartment | EC | gene rule | PMID
Alanine racemase | L-Alanine <=> D-Alanine | cytosol | 5.1.1.1 | alr | -
D-Amino acid dehydrogenase | D-Alanine + FAD + H2O => FADH2 + Ammonium + Pyruvate | cytosol | 1.4.99.1 | dadA | -
L-alanine transaminase | 2-Oxoglutarate + L-Alanine <=> L-Glutamate + Pyruvate | cytosol | 2.6.1.2 | SBO_2323 or SBO_2405 | -
Aspartate transaminase | 2-Oxoglutarate + L-Aspartate <=> L-Glutamate + Oxaloacetate | cytosol | 2.6.1.1 | aspC | -
L-asparaginase | L-Asparagine + H2O => L-Aspartate + Ammonium | periplasm | 3.5.1.38, 3.5.5.4, 3.5.1.1 | ansB | -
Valine-pyruvate aminotransferase | 3-Methyl-2-oxobutanoate + L-Alanine => Pyruvate + L-Valine | cytosol | 2.6.1.66 | avtA | -
L-asparaginase | L-Asparagine + H2O => L-Aspartate + Ammonium | cytosol | 3.5.1.38, 3.5.5.4, 3.5.1.1 | ansA or ybiK | -
Asparagine synthase (glutamine-hydrolysing) | L-Aspartate + ATP + L-Glutamine + H2O => AMP + L-Asparagine + L-Glutamate + H+ + Diphosphate | cytosol | 6.3.5.4 | asnB | -
Asparagine synthetase | L-Aspartate + ATP + Ammonium => AMP + L-Asparagine + H+ + Diphosphate | cytosol | 6.3.1.1, 6.3.5.4 | asnA | -
L-aspartase | L-Aspartate => Fumarate + Ammonium | cytosol | 4.3.1.1 | aspA | -

Subsystem: Alanine and Aspartate Metabolism